oleanolate 3-beta-D-glucuronoside-(3,1)-galactoside (cpd25690) in ModelSEED biochemistry

formula C42H64O14, charge -2, mass 794.0; SMILES CC1(C)CC[C@]2(C(=O)[O-])CC[C@]3(C)C(=CC[C@@H]4[C@@]5(C)CC[C@H](O[C@@H]6O[C@H](C(=O)[O-])[C@@H](O)[C@H](O[C@@H]7O[C@H](CO)[C@H](O)[C@H](O)[C@H]7O)[C@H]6O)C(C)(C)[C@@H]5CC[C@]43C)[C@@H]2C1; InChIKey BQPYEFAVIPEQIK-AGCVEWRESA-L

MetaCyc CPD-9461

Formed in:
- UDP-galactose + Oleanoic acid 3-O-glucuronide <=> UDP + H+ + oleanolate 3-beta-D-glucuronoside-(3,1)-galactoside (rxn25288, EC 2.4.1.-)
- Oleanoic acid 3-O-glucuronide + UDP-D-galactopyranose <=> UDP + H+ + oleanolate 3-beta-D-glucuronoside-(3,1)-galactoside (rxn40837)
Consumed in:
- oleanolate 3-beta-D-glucuronoside-(3,1)-galactoside + UDP-GLUCOSE <=> UDP + oleanolate 3-beta-D-glucuronoside-(3,1)-galactoside-28-glucoside (rxn25293, EC 2.4.1.-)
- oleanolate 3-beta-D-glucuronoside-(3,1)-galactoside + UDP-GLUCOSE <=> UDP + H+ + oleanolate-3-beta-D-glucuronoside-(3,1)-galactoside-(4,1)-glucoside (rxn25299, EC 2.4.1.-)
- UDP-glucose + oleanolate 3-beta-D-glucuronoside-(3,1)-galactoside <=> UDP + oleanolate 3-beta-D-glucuronoside-(3,1)-galactoside-28-glucoside (rxn37388, EC 2.4.1.-)
- UDP-glucose + oleanolate 3-beta-D-glucuronoside-(3,1)-galactoside <=> UDP + H+ + oleanolate-3-beta-D-glucuronoside-(3,1)-galactoside-(4,1)-glucoside (rxn37391, EC 2.4.1.-)